A glycan

[Properties]
* Mass: 1176 (Cer)
* Composition: (Gal)5 (GalNAc)1 (Glc)1 (Cer)1

Name of this glycan: (Gal)5 (GalNAc)1 (Glc)1 (Cer)1
KEGG glycan G05008

[Cross-references]
* CCSD
* GlyTouCan: G45964TO
* JCGGDB: JCGG-STR000245
